MIBiG BGC0002229: aculin A

Organism: Aspergillus aculeatus ATCC 16872 (NCBI taxon 690307)
Biosynthetic class: PKS
Locus: KV878982.1, positions 569699-595662
Annotation: completeness unknown, quality questionable.

Compounds
- aculin A: C26H33NO7, 471.2257 Da; SMILES CCC1=CC(=O)[C@@]2(C1=CC=C(C[C@@H]2OC(=O)C3CCCN3C(=O)CC4COC(CC4=O)O)C)C; bioactivity: Cytotoxicity; structure evidence: Mass spectrometry [doi:10.1002/cbic.201500210]; database ids npatlas:NPA011264

Genes, in cluster order
- ASPACDRAFT_1904397 (OJJ97578.1; 1749 aa, - strand): hypothetical protein. predicted role: biosynthetic; domain order PKS_KS(Iterative-KS) - PKS_AT - PKS_DH - PKS_KR - PKS_PP
- ASPACDRAFT_1904400 (OJJ97579.1; 352 aa, + strand): hypothetical protein
- ASPACDRAFT_32595 (OJJ97580.1; 529 aa, + strand): hypothetical protein. predicted role: biosynthetic, additional; domains p450
- ASPACDRAFT_45672 (OJJ97581.1; 330 aa, + strand): hypothetical protein
- ASPACDRAFT_45673 (OJJ97582.1; 531 aa, + strand): hypothetical protein. predicted role: biosynthetic, additional; domains p450
- ASPACDRAFT_1904405 (OJJ97583.1; 553 aa, + strand): hypothetical protein
- ASPACDRAFT_80410 (OJJ97584.1; 521 aa, - strand): hypothetical protein

References: PMID 26374386, doi:10.1002/cbic.201500210, doi:10.3390/molecules15117985